SLC7A1 (Homo sapiens): relations recorded in Recon X
These relations were computed from reaction records, so a cited paper may support only one of the underlying steps.

SLC7A1 catalyses a step that follows the step catalysed by ABCA1 [PMID 200, 1348489, 1376926, 7534987, 8954799, 10391915 and 13 more]; ACE2 [PMID 1348489, 7534987, 8954799, 10747860, 10891391, 10930503 and 10 more]; ATP1A1 [PMID 1348489, 1376926, 7534987, 8833915, 8954799, 9159180 and 12 more]; ATP1A2 [PMID 1348489, 1376926, 7534987, 8833915, 8954799, 9159180 and 12 more]; ATP1A3 [PMID 1348489, 1376926, 7534987, 8833915, 8954799, 9159180 and 12 more]; ATP1A4 [PMID 1348489, 1376926, 7534987, 8833915, 8954799, 9159180 and 12 more]; ATP1B1 [PMID 1348489, 1376926, 7534987, 8833915, 8954799, 9159180 and 12 more]; ATP1B2 [PMID 1348489, 1376926, 7534987, 8833915, 8954799, 9159180 and 12 more]; ATP1B3 [PMID 1348489, 1376926, 7534987, 8833915, 8954799, 9159180 and 12 more]; ATP1B4 [PMID 1348489, 1376926, 7534987, 8833915, 8954799, 9159180 and 12 more]; BTD [PMID 1348489, 7509806, 7534987, 8001986, 8954799, 11342143 and 6 more]; CNDP1 [PMID 4026801, 12506130, 14770310, 17494634]; CPA1 [PMID 1309362, 1348489, 1376926, 1800960, 7534987, 8954799 and 9 more]; CPA2 [PMID 1309362, 1348489, 1376926, 1800960, 7534987, 8954799 and 9 more]; CPA6 [PMID 1309362, 1348489, 1376926, 1800960, 7534987, 8954799 and 9 more]; HACD1 [PMID 8602861, 8661012, 10395894, 10721716, 12506130, 14770310 and 2 more]; HACD2 [PMID 8602861, 8661012, 10395894, 10721716, 12506130, 14770310 and 2 more]; SLC12A1 [PMID 1348489, 1376926, 7534987, 7629105, 8640224, 8954799 and 14 more]; SLC13A1 [PMID 1348489, 1376926, 7534987, 8954799, 10391915, 10747860 and 11 more]; SLC13A2 [PMID 1348489, 1376926, 7534987, 8946005, 8954799, 8967342 and 13 more]; SLC13A3 [PMID 1348489, 1376926, 7534987, 8954799, 10099705, 10391915 and 11 more]; SLC13A4 [PMID 1348489, 1376926, 7534987, 8954799, 10391915, 10535998 and 11 more]; SLC13A5 [PMID 1348489, 1376926, 7534987, 8946005, 8954799, 8967342 and 13 more]; SLC15A3 [PMID 12506130, 12905028, 14770310, 16289537, 17494634, 17681807]; SLC15A4 [PMID 12506130, 12905028, 14770310, 16289537, 17494634, 17681807].
SLC7A1 catalyses a step that follows the step catalysed by SLC16A10 [PMID 1348489, 7534987, 8954799, 10747860, 10891391, 10930503 and 10 more]; SLC17A1 [PMID 1348489, 1376926, 7534987, 8815811, 8954799, 10391915 and 13 more]; SLC17A2 [PMID 1348489, 1376926, 7534987, 8815811, 8954799, 10391915 and 13 more]; SLC17A3 [PMID 1348489, 1376926, 7534987, 8815811, 8954799, 10391915 and 13 more]; SLC17A4 [PMID 1348489, 1376926, 7534987, 8815811, 8954799, 10391915 and 13 more]; SLC1A4 [PMID 1348489, 7534987, 8954799, 10747860, 10891391, 10930503 and 8 more]; SLC1A5 [PMID 1348489, 7534987, 8954799, 10747860, 10891391, 10930503 and 8 more]; SLC20A1 [PMID 1348489, 1376926, 7534987, 8815811, 8954799, 10391915 and 13 more]; SLC23A1 [PMID 1348489, 1376926, 7534987, 8954799, 10391915, 10471399 and 14 more]; SLC24A2 [PMID 1348489, 1376926, 7534987, 8954799, 9478004, 10391915 and 15 more]; SLC24A3 [PMID 1348489, 1376926, 7534987, 8954799, 9478004, 10391915 and 15 more]; SLC25A11 [PMID 12506130, 14598172, 14770310, 17494634]; SLC27A2 [PMID 1348489, 1376926, 7534987, 8954799, 10391915, 10479480 and 12 more]; SLC27A3 [PMID 1348489, 1376926, 7534987, 8954799, 9878842, 10391915 and 12 more]; SLC27A4 [PMID 1348489, 1376926, 7534987, 8954799, 9878842, 10391915 and 12 more]; SLC27A5 [PMID 1348489, 1376926, 7534987, 8954799, 10391915, 10479480 and 12 more]; SLC34A2 [PMID 1348489, 1376926, 7534987, 8815811, 8954799, 10391915 and 13 more]; SLC34A3 [PMID 1348489, 1376926, 7534987, 8815811, 8954799, 10391915 and 13 more]; SLC36A1 [PMID 1348489, 7534987, 8954799, 10747860, 10891391, 10930503 and 9 more]; SLC38A2 [PMID 10747860, 10930503, 12506130, 14770310, 17494634]; SLC38A3 [PMID 1348489, 1376926, 7534987, 8954799, 10391915, 10747860 and 14 more]; SLC38A5 [PMID 1348489, 1376926, 7534987, 8954799, 10391915, 10747860 and 14 more]; SLC3A1 [PMID 1348489, 1376926, 7534987, 8954799, 10391915, 10747860 and 13 more]; SLC3A2 [PMID 200, 1348489, 1376926, 7534987, 8954799, 10391915 and 20 more]; SLC43A1 [PMID 1348489, 1376926, 7534987, 8954799, 10391915, 10891391 and 10 more].
SLC7A1 catalyses a step that follows the step catalysed by SLC43A2 [PMID 1348489, 1376926, 7534987, 8954799, 10391915, 10747860 and 13 more]; SLC4A10 [PMID 1348489, 1376926, 7534987, 8954799, 10391915, 10747860 and 10 more]; SLC4A7 [PMID 1348489, 1376926, 7534987, 8954799, 10391915, 10747860 and 12 more]; SLC4A8 [PMID 1348489, 1376926, 7534987, 8954799, 10391915, 10747860 and 10 more]; SLC5A1 [PMID 1348489, 1372904, 1376926, 2490366, 7534987, 7537337 and 23 more]; SLC5A10 [PMID 1348489, 1372904, 1376926, 1415574, 7534987, 7537337 and 18 more]; SLC5A11 [PMID 1348489, 1372904, 1376926, 7534987, 7537337, 7789985 and 16 more]; SLC5A12 [PMID 1348489, 1372904, 1376926, 1415574, 7534987, 7537337 and 18 more]; SLC5A2 [PMID 1348489, 1372904, 1376926, 1415574, 7534987, 7537337 and 18 more]; SLC5A3 [PMID 1348489, 1372904, 1376926, 1415574, 2490366, 7534987 and 29 more]; SLC5A5 [PMID 1348489, 1372904, 1376926, 2490366, 7534987, 7537337 and 23 more]; SLC5A7 [PMID 1348489, 1376926, 7534987, 8954799, 10391915, 10747860 and 12 more]; SLC5A9 [PMID 1348489, 1372904, 1376926, 1415574, 7534987, 7537337 and 19 more]; SLC6A1 [PMID 1348489, 1376926, 7534987, 8954799, 10391915, 10747860 and 10 more]; SLC6A11 [PMID 1348489, 1376926, 7534987, 8954799, 10391915, 10747860 and 10 more]; SLC6A12 [PMID 1348489, 1376926, 7534987, 8954799, 10391915, 10747860 and 10 more]; SLC6A13 [PMID 1348489, 1376926, 7534987, 8954799, 10391915, 10747860 and 10 more]; SLC6A14 [PMID 10747860, 10930503, 12506130, 14770310, 17494634]; SLC6A2 [PMID 1348489, 1376926, 7534987, 8954799, 10391915, 10747860 and 10 more]; SLC6A3 [PMID 1348489, 1376926, 7534987, 8954799, 10391915, 10747860 and 10 more]; SLC6A4 [PMID 1348489, 1376926, 7534987, 8954799, 10391915, 10747860 and 10 more]; SLC6A5 [PMID 1348489, 1376926, 7534987, 8954799, 10391915, 10747860 and 10 more]; SLC6A6 [PMID 1348489, 1376926, 7534987, 8954799, 10391915, 10747860 and 10 more]; SLC6A7 [PMID 1348489, 1376926, 7534987, 8954799, 10391915, 10747860 and 10 more]; SLC6A8 [PMID 1348489, 1376926, 7534987, 8954799, 10391915, 10747860 and 10 more].
SLC7A1 catalyses a step that follows the step catalysed by SLC7A10 [PMID 1348489, 7534987, 8954799, 10734121, 10747860, 10863037 and 9 more]; SLC7A5 [PMID 1348489, 1376926, 7534987, 8954799, 10391915, 10747860 and 14 more]; SLC7A6 [PMID 1348489, 1376926, 7534987, 8954799, 10391915, 10747860 and 14 more]; SLC7A7 [PMID 1348489, 7534987, 8954799, 11342143, 11414754, 11546643 and 7 more]; SLC7A8 [PMID 200, 1348489, 1376926, 7534987, 8954799, 10391915 and 13 more]; SLC7A9 [PMID 1348489, 1376926, 7534987, 8954799, 10391915, 10747860 and 13 more]; SLC8A2 [PMID 1348489, 1376926, 2484986, 7534987, 8954799, 10391915 and 11 more]; SLC9A1 [PMID 1348489, 1376926, 2536298, 2581505, 7534987, 7631746 and 18 more]; SLC9A2 [PMID 1348489, 1376926, 2536298, 2581505, 7534987, 7631746 and 18 more]; SLC9A3 [PMID 1348489, 1376926, 2536298, 2581505, 7534987, 7631746 and 18 more]; SLC9A4 [PMID 1348489, 1376926, 2536298, 2581505, 7534987, 7631746 and 18 more]; TPSAB1 [PMID 1348489, 1376926, 1800960, 7534987, 8954799, 10391915 and 8 more]; TPSB2 [PMID 1348489, 1376926, 1800960, 7534987, 8954799, 10391915 and 8 more]; TPSD1 [PMID 1348489, 1376926, 1800960, 7534987, 8954799, 10391915 and 8 more].
SLC7A1 catalyses a step that precedes the step catalysed by ABCA1 [PMID 200, 1348489, 1376926, 7534987, 8954799, 10391915 and 13 more]; ACE2 [PMID 1348489, 7534987, 8954799, 10747860, 10891391, 10930503 and 10 more]; ARG1 [PMID 1008818, 1348489, 7534987, 8954799, 11342143, 11414754 and 4 more]; ASL [PMID 1348489, 3463959, 7534987, 8954799, 11342143, 11414754 and 6 more]; ATP1A1 [PMID 1348489, 1376926, 7534987, 8833915, 8954799, 9159180 and 12 more]; ATP1A2 [PMID 1348489, 1376926, 7534987, 8833915, 8954799, 9159180 and 12 more]; ATP1A3 [PMID 1348489, 1376926, 7534987, 8833915, 8954799, 9159180 and 12 more]; ATP1A4 [PMID 1348489, 1376926, 7534987, 8833915, 8954799, 9159180 and 12 more]; ATP1B1 [PMID 1348489, 1376926, 7534987, 8833915, 8954799, 9159180 and 12 more]; ATP1B2 [PMID 1348489, 1376926, 7534987, 8833915, 8954799, 9159180 and 12 more]; ATP1B3 [PMID 1348489, 1376926, 7534987, 8833915, 8954799, 9159180 and 12 more]; ATP1B4 [PMID 1348489, 1376926, 7534987, 8833915, 8954799, 9159180 and 12 more]; BCAT1 [PMID 1348489, 1376926, 6933702, 7534987, 8954799, 9165094 and 9 more]; CNDP1 [PMID 1348489, 4919261, 6993048, 7534987, 8954799, 10747860 and 11 more]; CNDP2 [PMID 964683, 1348489, 1376926, 4074331, 4919261, 6993048 and 15 more]; DPEP1 [PMID 964683, 1348489, 1376926, 4074331, 7534987, 8954799 and 9 more]; FAM227B [PMID 448355, 487087, 12506130, 14770310, 17494634]; GALK1 [PMID 448355, 487087, 12506130, 14770310, 17494634]; GATM [PMID 1348489, 7534987, 8547310, 8954799, 11342143, 11414754 and 4 more]; GGT1 [PMID 1348489, 7534987, 8954799, 10747860, 10891391, 10930503 and 8 more]; GOT1 [PMID 1348489, 7534987, 8954799, 10747860, 10891391, 10930503 and 7 more]; GPT [PMID 1348489, 7534987, 8954799, 10747860, 10891391, 10930503 and 8 more]; GPT2 [PMID 1348489, 7534987, 8954799, 10747860, 10891391, 10930503 and 8 more]; HAL [PMID 8530107, 12506130, 14770310, 17494634]; HDC [PMID 12506130, 14466899, 14770310, 17494634].
SLC7A1 catalyses a step that precedes the step catalysed by LAP3 [PMID 1348489, 1376926, 1908238, 1931152, 7534987, 8954799 and 9 more]; NOS3 [PMID 1348489, 7534987, 7545544, 7558036, 8954799, 11342143 and 5 more]; ODC1 [PMID 1348489, 2317811, 7534987, 8954799, 11591158, 11891586 and 2 more]; OGDH [PMID 1348489, 3298976, 4074362, 7534987, 8954799, 10747860 and 9 more]; OGDHL [PMID 1348489, 3298976, 4074362, 7534987, 8954799, 10747860 and 9 more]; PAH [PMID 1348489, 7534987, 8954799, 9450897, 10727395, 10747860 and 9 more]; PLPBP [PMID 1348489, 7534987, 8954799, 10747860, 10891391, 10930503 and 7 more]; SLC12A1 [PMID 1348489, 1376926, 7534987, 7629105, 8640224, 8954799 and 14 more]; SLC13A1 [PMID 1348489, 1376926, 7534987, 8954799, 10391915, 10747860 and 11 more]; SLC13A2 [PMID 1348489, 1376926, 7534987, 8946005, 8954799, 8967342 and 13 more]; SLC13A3 [PMID 1348489, 1376926, 7534987, 8954799, 10099705, 10391915 and 11 more]; SLC13A4 [PMID 1348489, 1376926, 7534987, 8954799, 10391915, 10535998 and 11 more]; SLC13A5 [PMID 1348489, 1376926, 7534987, 8946005, 8954799, 8967342 and 13 more]; SLC16A10 [PMID 1348489, 7534987, 8954799, 10747860, 10891391, 10930503 and 10 more]; SLC17A1 [PMID 1348489, 1376926, 7534987, 8815811, 8954799, 10391915 and 13 more]; SLC17A2 [PMID 1348489, 1376926, 7534987, 8815811, 8954799, 10391915 and 13 more]; SLC17A3 [PMID 1348489, 1376926, 7534987, 8815811, 8954799, 10391915 and 13 more]; SLC17A4 [PMID 1348489, 1376926, 7534987, 8815811, 8954799, 10391915 and 13 more]; SLC1A4 [PMID 1348489, 7534987, 8954799, 10747860, 10891391, 10930503 and 8 more]; SLC1A5 [PMID 1348489, 7534987, 8954799, 10747860, 10891391, 10930503 and 8 more]; SLC20A1 [PMID 1348489, 1376926, 7534987, 8815811, 8954799, 10391915 and 13 more]; SLC23A1 [PMID 1348489, 1376926, 7534987, 8954799, 10391915, 10471399 and 14 more]; SLC24A2 [PMID 1348489, 1376926, 7534987, 8954799, 9478004, 10391915 and 15 more]; SLC24A3 [PMID 1348489, 1376926, 7534987, 8954799, 9478004, 10391915 and 15 more]; SLC25A11 [PMID 1348489, 7534987, 8954799, 11591158, 11891586, 12049641 and 2 more].
SLC7A1 catalyses a step that precedes the step catalysed by SLC25A15 [PMID 1348489, 7534987, 8954799, 11342143, 11414754, 11591158 and 4 more]; SLC25A2 [PMID 1348489, 7534987, 8954799, 11342143, 11414754, 11591158 and 4 more]; SLC27A2 [PMID 1348489, 1376926, 7534987, 8954799, 10391915, 10479480 and 12 more]; SLC27A3 [PMID 1348489, 1376926, 7534987, 8954799, 9878842, 10391915 and 12 more]; SLC27A4 [PMID 1348489, 1376926, 7534987, 8954799, 9878842, 10391915 and 12 more]; SLC27A5 [PMID 1348489, 1376926, 7534987, 8954799, 10391915, 10479480 and 12 more]; SLC34A2 [PMID 1348489, 1376926, 7534987, 8815811, 8954799, 10391915 and 13 more]; SLC34A3 [PMID 1348489, 1376926, 7534987, 8815811, 8954799, 10391915 and 13 more]; SLC36A1 [PMID 1348489, 7534987, 8954799, 10747860, 10891391, 10930503 and 9 more]; SLC38A2 [PMID 10747860, 10930503, 12506130, 14770310, 17494634]; SLC38A3 [PMID 1348489, 1376926, 7534987, 8954799, 10391915, 10747860 and 14 more]; SLC38A5 [PMID 1348489, 1376926, 7534987, 8954799, 10391915, 10747860 and 14 more]; SLC3A1 [PMID 1348489, 1376926, 7534987, 8954799, 10391915, 10747860 and 13 more]; SLC3A2 [PMID 200, 1348489, 1376926, 7534987, 8954799, 10391915 and 20 more]; SLC43A1 [PMID 1348489, 1376926, 7534987, 8954799, 10391915, 10891391 and 10 more]; SLC43A2 [PMID 1348489, 1376926, 7534987, 8954799, 10391915, 10747860 and 13 more]; SLC4A10 [PMID 1348489, 1376926, 7534987, 8954799, 10391915, 10747860 and 10 more]; SLC4A7 [PMID 1348489, 1376926, 7534987, 8954799, 10391915, 10747860 and 12 more]; SLC4A8 [PMID 1348489, 1376926, 7534987, 8954799, 10391915, 10747860 and 10 more]; SLC5A1 [PMID 1348489, 1372904, 1376926, 2490366, 7534987, 7537337 and 23 more]; SLC5A10 [PMID 1348489, 1372904, 1376926, 1415574, 7534987, 7537337 and 18 more]; SLC5A11 [PMID 1348489, 1372904, 1376926, 7534987, 7537337, 7789985 and 16 more]; SLC5A12 [PMID 1348489, 1372904, 1376926, 1415574, 7534987, 7537337 and 18 more]; SLC5A2 [PMID 1348489, 1372904, 1376926, 1415574, 7534987, 7537337 and 18 more]; SLC5A3 [PMID 1348489, 1372904, 1376926, 1415574, 2490366, 7534987 and 29 more].
SLC7A1 catalyses a step that precedes the step catalysed by SLC5A5 [PMID 1348489, 1372904, 1376926, 2490366, 7534987, 7537337 and 23 more]; SLC5A7 [PMID 1348489, 1376926, 7534987, 8954799, 10391915, 10747860 and 12 more]; SLC5A9 [PMID 1348489, 1372904, 1376926, 1415574, 7534987, 7537337 and 19 more]; SLC6A1 [PMID 1348489, 1376926, 7534987, 8954799, 10391915, 10747860 and 10 more]; SLC6A11 [PMID 1348489, 1376926, 7534987, 8954799, 10391915, 10747860 and 10 more]; SLC6A12 [PMID 1348489, 1376926, 7534987, 8954799, 10391915, 10747860 and 10 more]; SLC6A13 [PMID 1348489, 1376926, 7534987, 8954799, 10391915, 10747860 and 10 more]; SLC6A14 [PMID 10747860, 10930503, 12506130, 14770310, 17494634]; SLC6A2 [PMID 1348489, 1376926, 7534987, 8954799, 10391915, 10747860 and 10 more]; SLC6A3 [PMID 1348489, 1376926, 7534987, 8954799, 10391915, 10747860 and 10 more]; SLC6A4 [PMID 1348489, 1376926, 7534987, 8954799, 10391915, 10747860 and 10 more]; SLC6A5 [PMID 1348489, 1376926, 7534987, 8954799, 10391915, 10747860 and 10 more]; SLC6A6 [PMID 1348489, 1376926, 7534987, 8010975, 8954799, 10391915 and 11 more]; SLC6A7 [PMID 1348489, 1376926, 7534987, 8954799, 10391915, 10747860 and 10 more]; SLC6A8 [PMID 1348489, 1376926, 7534987, 8954799, 10391915, 10747860 and 10 more]; SLC7A10 [PMID 1348489, 7534987, 8954799, 10734121, 10747860, 10863037 and 9 more]; SLC7A5 [PMID 1348489, 1376926, 7534987, 8954799, 10391915, 10747860 and 14 more]; SLC7A6 [PMID 1348489, 1376926, 7534987, 8954799, 10391915, 10747860 and 14 more]; SLC7A7 [PMID 1348489, 7534987, 8954799, 11342143, 11414754, 11546643 and 7 more]; SLC7A8 [PMID 200, 1348489, 1376926, 7534987, 8954799, 10391915 and 13 more]; SLC7A9 [PMID 1348489, 1376926, 7534987, 8954799, 10391915, 10747860 and 13 more]; SLC8A2 [PMID 1348489, 1376926, 2484986, 7534987, 8954799, 10391915 and 11 more]; SLC9A1 [PMID 1348489, 1376926, 2536298, 2581505, 7534987, 7631746 and 18 more]; SLC9A2 [PMID 1348489, 1376926, 2536298, 2581505, 7534987, 7631746 and 18 more]; SLC9A3 [PMID 1348489, 1376926, 2536298, 2581505, 7534987, 7631746 and 18 more].
SLC7A1 catalyses a step that precedes the step catalysed by SLC9A4 [PMID 1348489, 1376926, 2536298, 2581505, 7534987, 7631746 and 18 more]; SLC9A7 [PMID 1348489, 1376926, 7534987, 8954799, 10391915, 10747860 and 11 more]; SLC9A8 [PMID 1348489, 1376926, 7534987, 8954799, 10391915, 10747860 and 11 more]; SUOX [PMID 1348489, 7515853, 7534987, 8954799, 11125020, 11342143 and 5 more].
SLC7A1 controls transport of the chemical L-alanine [PMID 1348489, 7534987, 8954799, 10747860, 10891391, 10930503 and 7 more]; L-argininium(1+) [PMID 1348489, 7534987, 8954799, 9174363, 10485994, 11342143 and 7 more]; L-histidine [PMID 12506130, 14770310, 17494634]; L-homoserine [PMID 1348489, 7534987, 8954799, 11591158, 11891586, 12049641 and 1 more]; L-leucine [PMID 1348489, 1376926, 7534987, 8954799, 10391915, 10891391 and 7 more]; L-lysinium(1+) [PMID 1348489, 7534987, 8954799, 9174363, 10485994, 11342143 and 7 more]; L-phenylalanine [PMID 1348489, 7534987, 8954799, 10747860, 10891391, 10930503 and 7 more]; Sodium [PMID 1348489, 1376926, 7534987, 8954799, 10391915, 10747860 and 9 more]; ornithine [PMID 1348489, 7534987, 8954799, 11591158, 11891586, 12049641 and 1 more].